pyruvate ferredoxin oxidoreductase delta subunit
KEGG ortholog K00171
Symbol: porD
EC: 1.2.7.1

## Reactions catalysed
- 2 Reduced ferredoxin + Acetyl-CoA + CO2 + 2 H+ <=> 2 Oxidized ferredoxin + Pyruvate + CoA (R01196)
- 2 Oxidized ferredoxin + 2-Oxobutanoate + CoA <=> 2 Reduced ferredoxin + Propanoyl-CoA + CO2 + 2 H+ (R01199)
- 2,4-Diamino-6-nitrotoluene <=> 2,4-Diamino-6-hydroxylaminotoluene (R08034)

## Pathways
- Glycolysis / Gluconeogenesis (map00010)
- Citrate cycle (TCA cycle) (map00020)
- Pyruvate metabolism (map00620)
- Nitrotoluene degradation (map00633)
- Propanoate metabolism (map00640)
- Butanoate metabolism (map00650)
- Methane metabolism (map00680)
- Carbon fixation pathways in prokaryotes (map00720)
- Metabolic pathways (map01100)
- Biosynthesis of secondary metabolites (map01110)
- Microbial metabolism in diverse environments (map01120)
- Carbon metabolism (map01200)
- 2-Oxocarboxylic acid metabolism (map01210)

## Modules
- Reductive citrate cycle (Arnon-Buchanan cycle) (M00173)
- Pyruvate oxidation, pyruvate => acetyl-CoA (M00307)
- Dicarboxylate-hydroxybutyrate cycle (M00374)
- Incomplete reductive citrate cycle, acetyl-CoA => oxoglutarate (M00620)

## Functional classification
- Enzymes > 1. Oxidoreductases > 1.2  Acting on the aldehyde or oxo group of donors > 1.2.7  With an iron-sulfur protein as acceptor > 1.2.7.1  pyruvate synthase
- Enzymes of 2-oxocarboxylic acid metabolism [br01601.html] > 2-Oxoacid oxidizing enzymes

## Cross-references
- COG: COG1144
- GO: 0019164

## References
- Tersteegen A et al. Structures and functions of four anabolic 2-oxoacid oxidoreductases in Methanobacterium thermoautotrophicum. Eur J Biochem 244:862-8 (1997) PMID:9108258
